The C-terminal Tail-Anchored Membrane Protein Biogenesis/ Insertion Complex (TAMP-B) Family (TC 3.A.21)

Transporter Classification Database family. Class 3: Primary Active Transporters; subclass 3.A: P-P-bond-hydrolysis-driven transporters. Superfamily: Guided Entry of Tail-anchored Protein (GET) Superfamily.

Sophisticated mechanisms have evolved to target eukaryotic membrane proteins to the correct membrane-surrounded organelle and to protect them from aggregation. Of central importance are cytosolic factors that decode the targeting information of a signal sequence by transient association and escort membrane proteins to their designated location (Schuldiner et al., 2008). Tail-anchored membrane proteins (TA proteins) consist of an N-terminal soluble domain and a single C-terminal transmembrane segment (TMS) (Borgese et al., 2007). The C-terminal localization of their targeting signal requires release of the synthesized protein from the ribosome before interaction with an insertion machinery (Cross et al., 2009). This precludes TA proteins from cotranslational insertion mediated by the signal recognition particle (SRP)-Sec61 translocon system (TC# 3.A.5), which mainly targets membrane proteins with an N-terminal signal sequence. The tail-anchored assemblly has been studied in unicellular eukaryotes such as Toxoplasma gondii (Padgett et al. 2016), and nuclear localization signals target tail-anchored membrane proteins to the inner nuclear envelope in plants (Groves et al. 2019). Tail-anchored membrane protein (TA) targeting involves a network of chaperones, cochaperones, and targeting factors that together drive and regulate passage through the cytosol and insertion into the membrane (Shan 2019). Brito et al. 2019 have identified 859, 657 and 119 putative TAMPs in human (Homo sapiens), plant (Arabidopsis thaliana), and yeast (Saccharomyces cerevisiae), respectively, using the TAMPfinder program. Endoplasmic reticulum membrane receptors of the GET pathway seem to be conserved throughout eukaryotes (Asseck et al. 2021). TA protein insertion with a special focus on plants has been reviewed (Mehlhorn et al. 2021).

Although some studies suggest an unassisted insertion of TA proteins into the mitochondrial outer membrane (Meineke et al., 2008), most endoplasmic reticulum (ER)-destined TA proteins are thought to insert by an energy-dependent process, which involves several cytosolic factors. In yeast, it has been shown that the adenosine triphosphatase (ATPase) Get3 (guided-entry of TA proteins-3 pathway) is necessary for the biogenesis of TA proteins (Schuldiner et al., 2008). Get3 is a dimeric protein with each subunit comprising a nucleotide-binding domain (NBD) and a methionine-rich α-helical domain that has been implicated in TA protein binding (TA binding domain, TABD). Mateja et al. 2015 reconstituted the assembly pathway for a functional targeting complex and showed that it comprises a TA protein bound to a Get3 homodimer. Crystal structures of Get3 bound to different TA proteins showed an α-helical TMS occupying a hydrophobic groove that spans the Get3 homodimer. The molecular basis of tail-anchored integral membrane protein recognition by the cochaperone Sgt2 has been studied (Lin et al. 2021), showing that Sgt2 binds to the hydrophobic transmembrane domain of the TA protein.

Crystal structures of Get3 have shown that the protein switches between open and closed states, depending on its nucleotide load. Whereas in the apo and magnesium-free adenosine diphosphate (ADP) forms, the open state is favored (Bozkurt et al., 2009), ADP-Mg2+ and the nonhydrolyzable ATP analog 5′-adenylyl-β,γ-imidodiphosphate-Mg2+ (AMPPNP-Mg2+) induce the closed state, which is further tightened up in the transition state of adenosine triphosphate (ATP) hydrolysis (Mateja et al., 2009). The hydrophobic groove responsible for TA binding seems fully assembled only in the transition state. At the membrane, Get3 interacts with the two receptor proteins, Get1 and Get2, which are essential for TA protein insertion (Schuldiner et al., 2008).

Tail-anchored (TA) proteins in yeast contain a C-terminal membrane anchor and are posttranslationally delivered to the endoplasmic reticulum (ER) membrane by the Get3 adenosine triphosphatase (an ArsA homologue) interacting with the hetero-oligomeric 3 TMS Get1/2 membrane receptor. Stefer et al. (2011) have determined crystal structures of Get3 in complex with the cytosolic domains of Get1 and Get2 in different functional states. The heterotetrameric Get1/Get2 complex stoichiometry is (Get1)2(Get2)2. The structural data, together with biochemical experiments, show that Get1 and Get2 use adjacent, partially overlapping binding sites and that both can bind simultaneously to Get3. Docking to the Get1/2 complex allows for conformational changes in Get3 that are required for TA protein insertion. A molecular mechanism for nucleotide-regulated delivery of TA proteins was proposed (Stefer et al., 2011).

GET3 cooperates with the HDEL receptor ERD2 to mediate ATP-dependent retrieval of ER proteins that contain a C-terminal HDEL sequence (Schuldiner et al., 2005). This sequence is the retention signal from the Golgi to the ER. It may also be involved in low-level resistance to oxyanions such as arsenite, and in heat tolerance (Shen et al., 2003). It interacts with the Gef1 Cl- transporter in a copper-dependent fashion (Metz et al., 2006). Metz et al. claimed that the arsenite binding site of the E. coli ArsA is not conserved in Arr4p. The homodimer binds to the C-terminus of Gef1p. Both Gef1p and GET3 are required for normal growth under iron-limiting conditions. gef1 mutants lose high-affinity iron uptake because the Fet3p multi-copper oxidase involved in iron uptake (TC #1.A.11.1.1) does not mature normally in a gef1 mutant. This is because copper loading of Fet3p in the lumen of the late secretory pathway requires Cl- which enters the compartment via Gef1p. Therefore, copper and iron are limiting for growth at alkaline pH. Arr4p antagonizes the function of Gef1p (Metz et al., 2006). Thus, Arr4p is a negative regulator of Gef1p which binds directly to the C-terminus of the latter. GET3 (Arr4) thus inhibits Cl- transport via Gef1p (TC #1.A.11.1.1).

The GET complex is composed of the homodimeric Get3 ATPase and its heterooligomeric receptor, Get1/2. During insertion, the Get3 dimer shuttles between open and closed conformational states, coupled with ATP hydrolysis and the binding/release of TA proteins. Kubota et al. (2012) reported crystal structures of ADP-bound Get3 in complex with the cytoplasmic domain of Get1 (Get1CD) in open and semi-open conformations at 3.0- and 4.5-Å resolutions, respectively. Their structures and biochemical data suggest that Get1 uses two interfaces to stabilize the open dimer conformation of Get3. They propose that one interface is sufficient for binding of Get1 by Get3, while the second interface stabilizes the open dimer conformation of Get3. Evidence supports the conclusion that Get1/2 functions as the insertase directly (Kubota et al. 2012; Wang et al. 2014). Deubiquitinases USP20/33 promote the biogenesis of tail-anchored membrane proteins (Culver and Mariappan 2021).

Entry of newly synthesized TA proteins into the GET pathway in Saccharomyces cerevisiae begins with efficient TMS capture by Sgt2 (a small glutamine-rich tetratricopeptide repeat-containing protein) (Denic 2012). This chaperone shields the TMS after it is released from the ribosome to prevent TA protein aggregation in the cytosol or mistargeting to mitochondria. Sgt2 is in a complex with Get4 and Get5, two pathway components that facilitate TA protein transfer from Sgt2 to Get3, a dimeric/tetrameric ATPase that is the ER membrane targeting factor of the GET pathway. This is achieved, first, when ATP stimulates binding of Get3 to Get4, and this increases the local concentration of Get3 near the TA protein because of the Get4-Get5-Sgt2 bridge. Second, Get4 increases the intrinsic rate of Get3-TA protein complex formation, most likely by making Get3 receptive for TMS binding. ATP binding converts Get3 from an open to a semi-closed state; ATP hydrolysis fully closes the Get3 conformation, creating a composite, hydrophobic groove that cradles the TMS. Tail anchors are sandwiched inside the dimeric Get3, which has a head-to-head arrangement of hydrophobic grooves (Denic 2012).

The structure of the Sgt2/Get5 complex is known (Simon et al. 2013) as is that of Get3 bound to different TA proteins which revealed the α-helical TMS occupying the hydrophobic groove that spans the Get3 homodimer (Mateja et al. 2015). The heterotetrameric Get4/Get5 complex (Get4/5), tethers the co-chaperone Sgt2 to the targeting factor, the Get3 ATPase. Crystal structures of the Get3·Get4/5 complex have also been solved (Gristick et al. 2015). In plants, an RK/ST C-terminal motif is required for targeting of OEP7.2 and a subset of other Arabidopsis tail-anchored proteins to the plastid outer envelope membrane (Teresinski et al. 2018). Two cytochrome b5 forms, b5-ER and b5-RR in animals, which differ only in the charge of the C-terminal region, target the endoplasmic reticulum (ER) or the mitochondrial outer membrane (MOM), respectively. Figueiredo Costa et al. 2018 demonstrated that the MOM is the preferred destination of spontaneously inserting TA proteins, regardless of their C-terminal charge, and revealed a novel, substrate-specific ER-targeting pathway.

Tail-anchored membrane proteins (TAMPs) are relatively simple membrane proteins, often characterized by a single TMS at their C-terminus. Consequently, the hydrophobic TMS, which acts as a subcellular targeting signal, emerges from the ribosome only after termination of translation, precluding canonical co-translational targeting and membrane insertion. Peschke et al. 2018 identified DjlC (P77359) and Flk (P15286) as bona fide E. coli TAMPs and showed that their TMSs are necessary and sufficient for authentic membrane targeting of the fluorescent reporter mNeonGreen. Using strains conditional for the expression of known E. coli membrane targeting and insertion factors, they showed that the signal recognition particle (SRP), its receptor FtsY, the chaperone DnaK and the insertase YidC are each required for efficient membrane localization of both TAMPs. A close association between the TMS of DjlC and Flk with both the Ffh subunit of SRP and YidC was confirmed. The hydrophobicity of the TMS correlates with the dependency on SRP for efficient targeting (Peschke et al. 2018).

Many tail-anchored (TA) membrane proteins are targeted to and inserted into the ER by the `guided entry of tail-anchored proteins' (GET) pathway. This post-translational pathway uses transmembrane-domain selective cytosolic chaperones for targeting, and a dedicated membrane protein complex for insertion. Mateja and Keenan 2018 reviewed the mechanisms underlying each step of the pathway, emphasizing available structural work. The GET pathway can increase the risk of mitochondrial outer membrane proteins to be mistargeted to the ER (Vitali et al. 2018). While the majority of integral membrane proteins are delivered to the ER membrane via the co-translational SRP-dependent route, tail-anchored proteins employ an alternative, post-translational route that relies on distinct factors such as a cytosolic protein quality control component, SGTA. Leznicki and High 2020 showed that SGTA is selectively recruited to ribosomes synthesising a diverse range of membrane proteins, suggesting that it can act on precursors of the co-translational ER delivery pathway. SGTA is recruited to nascent membrane proteins before their transmembrane domain emerges from the ribosome. Hence, SGTA can capture these aggregation prone regions shortly after their synthesis. SGTA thus complements SRP by reducing the co-translational ubiquitination of proteins with multiple hydrophobic signal sequences. It may act to mask specific transmembrane domains until they engage the ER translocon and become membrane inserted (Leznicki and High 2020).

The tail length of C-terminal transmembrane domains (C-TMDs) determines efficient insertion and assembly of membrane proteins in the ER. Membrane proteins with C-TMS tails shorter than approximately 60 amino acids are poorly inserted into the ER membrane, which suggests that translation is terminated before they are recognized by the Sec61 translocon for insertion (Sun and Mariappan 2020). These C-TMSs with insufficient hydrophobicity are post-translationally recognized and retained by the Sec61 translocon complex, providing a time window for efficient assembly with TMDs from partner proteins. Retained TMSs that fail to assemble with their cognate TMDs are slowly translocated into the ER lumen and are recognized by the ER-associated degradation (ERAD; TC# 3.A.25) pathway for removal. In contrast, C-TMSs with sufficient hydrophobicity or tails longer than approximately 80 residues are quickly released from the Sec61 translocon into the membrane or the ER lumen, resulting in inefficient assembly with partner TMDs. Thus, C-terminal tails harbor crucial signals for both the insertion and assembly of membrane proteins (Sun and Mariappan 2020). Sequence-based features determine tail-anchored membrane protein sorting in eukaryotes. The most inclusive predictor uses both hydrophobicity and C-terminal charge in tandem (Fry et al. 2021).

Tail-anchored (TA) proteins fulfill diverse cellular functions within different organellar membranes. Their characteristic C-terminal TMS renders TA proteins inherently prone to aggregation, necessitating posttranslational targeting. The guided entry of TA proteins (GET in yeast)/transmembrane recognition complex (TRC in humans) pathway represents a major route for TA proteins to the endoplasmic reticulum (ER). Farkas and Bohnsack 2021 reviewed the capture of nascent TA proteins at the ribosome by the GET pathway pretargeting complex and the mechanism of their delivery into the ER membrane by the GET receptor insertase. Several alternative routes by which TA proteins can be targeted to the ER have emerged, raising questions about how selectivity is achieved during TA protein capture. The quality control machineries in the ER and outer mitochondrial membrane for displacing mislocalized TA proteins have been reviewed (Farkas and Bohnsack 2021).

The generalized reaction for the C-terminal tail-anchored membrane insertion complex is:

TAMP (cytoplasm) + ATP TAMP (membrane inserted) +ADP + Pi